N-(5-Phospho-D-ribosyl)anthranilate
KEGG compound C04302
Also called: N-(5-Phospho-beta-D-ribosyl)anthranilate; N-(5-Phosphoribosyl)anthranilic acid

Properties
  Formula: C12H16NO9P
  Exact mass: 349.0563
  Mol weight: 349.23

Reactions
  N-(5-Phospho-D-ribosyl)anthranilate + Diphosphate <=> Anthranilate + 5-Phospho-alpha-D-ribose 1-diphosphate (R01073, EC 2.4.2.18)
  N-(5-Phospho-D-ribosyl)anthranilate <=> 1-(2-Carboxyphenylamino)-1-deoxy-D-ribulose 5-phosphate (R03509, EC 5.3.1.24)

Pathways
  Phenylalanine, tyrosine and tryptophan biosynthesis (map00400)
  Metabolic pathways (map01100)
  Biosynthesis of secondary metabolites (map01110)
  Biosynthesis of amino acids (map01230)

Modules
  Tryptophan biosynthesis, chorismate => tryptophan (M00023)

Classification
  Glycosides > N-glycosides

Cross-references
  PubChem: 6961
  ChEBI: 18277 7091
  KNApSAcK: C00007384
  NIKKAJI: J1.544.460F
